# Phosphatidylcholine Biosynthesis PC(13M5/11M5) (SMP0030310, PW031192)

Organism: Homo sapiens
Category: Metabolite Pathway / Metabolic

## Description
Phosphatidylcholines (PC) are a class of phospholipids that incorporate a phosphocholine headgroup into a diacylglycerol backbone. They are the most abundant phospholipid in eukaryotic cell membranes and has both structural and signalling roles. In eukaryotes, there exist two phosphatidylcholine biosynthesis pathways: the Kennedy pathway and the methylation pathway. The Kennedy pathway begins with the direct phosphorylation of free choline into phosphocholine followed by conversion into CDP-choline and subsequently phosphatidylcholine. It is the major synthesis route in animals. The methylation pathway involves the 3 successive methylations of phosphatidylethanolamine to form phosphatidylcholine. The first reaction of the Kennedy pathway involves the cytosol-localized enzyme choline/ethanolamine kinase catalyzing the conversion of choline into phosphocholine. Second, choline-phosphate cytidylyltransferase, localized to the endoplasmic reticulum membrane, catalyzes the conversion of phosphocholine to CDP-choline. Last, choline/ethanolaminephosphotransferase catalyzes phosphatidylcholine biosynthesis from CDP-choline. It requires either magnesium or manganese ions as cofactors. A parallel Kennedy pathway forms phosphatidylethanolamine from ethanolamine - the only difference being a different enzyme, ethanolamine-phosphate cytidylyltransferase, catalyzing the second step. Phosphatidylethanolamine is also synthesized from phosphatidylserine in the mitochondrial membrane by phosphatidylserine decarboxylase. Phosphatidylethanolamine funnels into the methylation pathway in which phosphatidylethanolamine N-methyltransferase (PEMT) then catalyzes three sequential N-methylation steps to convert phosphatidylethanolamine to phosphatidylcholine. PEMT uses S-adenosyl-L-methionine as a methyl donor.

## Proteins
Phosphatidylethanolamine N-methyltransferase (PEMT, Q9UBM1); Phosphatidylserine decarboxylase proenzyme (PISD, Q9UG56); Ethanolamine-phosphate cytidylyltransferase (PCYT2, Q99447); Choline/ethanolaminephosphotransferase 1 (CEPT1, Q9Y6K0); Choline kinase alpha (CHKA, P35790); Choline-phosphate cytidylyltransferase A (PCYT1A, P49585)

## Metabolites
Adenosine diphosphate; Adenosine triphosphate; CDP-Choline; CDP-Ethanolamine; Carbon dioxide; Choline; Cytidine monophosphate; Cytidine triphosphate; DG(13M5/11M5/0:0); Ethanolamine; Hydrogen Ion; O-Phosphoethanolamine; PC(13M5/11M5); PE(13M5/11M5); PE-NMe(13M5/11M5); PE-NMe2(13M5/11M5); PS(13M5/11M5); Phosphorylcholine; Pyrophosphate; S-Adenosylhomocysteine; S-Adenosylmethionine

## Reactions
1. PS(13M5/11M5) => PE(13M5/11M5) + Carbon dioxide; enzyme: Phosphatidylserine decarboxylase proenzyme (PISD)
2. PE(13M5/11M5) + S-Adenosylmethionine => S-Adenosylhomocysteine + PE-NMe(13M5/11M5); enzyme: Phosphatidylethanolamine N-methyltransferase (PEMT)
3. S-Adenosylmethionine + PE-NMe(13M5/11M5) => S-Adenosylhomocysteine + PE-NMe2(13M5/11M5); enzyme: Phosphatidylethanolamine N-methyltransferase (PEMT); EC 2.1.1.71
4. PE-NMe2(13M5/11M5) + S-Adenosylmethionine => S-Adenosylhomocysteine + PC(13M5/11M5); enzyme: Phosphatidylethanolamine N-methyltransferase (PEMT); EC 2.1.1.71
5. Ethanolamine + Adenosine triphosphate => Adenosine diphosphate + Hydrogen Ion + O-Phosphoethanolamine; enzyme: Choline kinase alpha (CHKA); EC 2.7.1.82
6. Cytidine triphosphate + O-Phosphoethanolamine => CDP-Ethanolamine + Pyrophosphate; enzyme: Ethanolamine-phosphate cytidylyltransferase (PCYT2); EC 2.7.7.14
7. CDP-Ethanolamine + DG(13M5/11M5/0:0) => Cytidine monophosphate + PE(13M5/11M5); enzyme: Choline/ethanolaminephosphotransferase 1 (CEPT1)
8. Choline + Adenosine triphosphate => Adenosine diphosphate + Phosphorylcholine; enzyme: Choline kinase alpha (CHKA)
9. Cytidine triphosphate + Phosphorylcholine => CDP-Choline + Pyrophosphate; enzyme: Choline-phosphate cytidylyltransferase A (PCYT1A); EC 2.7.7.15
10. DG(13M5/11M5/0:0) + CDP-Choline => Cytidine monophosphate + Hydrogen Ion + PC(13M5/11M5); enzyme: Choline/ethanolaminephosphotransferase 1 (CEPT1)

## References
PMID 19915674, PMID 22791820, PMID 10893425, PMID 24387990, PMID 24387991, PMID 7918629, PMID 9083101, PMID 14702039